# OmpR regulon

Organism: Yersinia pseudotuberculosis YPIII
Source: CollecTF

Activated targets (1):
- YPK_1745: site TTACTTTTTAAATTTT at NC_010465.1:1936373-1936388, Beta-gal reporter assay, EMSA, Site directed mutagenesis, PMID 19643764; site CTAACATTTTGTAAGAAAT at NC_010465.1:1936551-1936569, Beta-gal reporter assay, EMSA, Site directed mutagenesis, PMID 19643764

Regulator gene: Q7CFX0
